Adult Neuroaxonal Dystrophy
Organism: Homo sapiens
Source: DisGeNet, disease

Members (2):
- NAGA, TECPR2